Regulon: CblR regulon
Species: Pyrococcus horikoshii OT3
Database: RegPrecise 3
Biological process: Cobalamin biosynthesis
Regulog: CblR - Thermococcales
Regulator type: Transcription factor
Size: 18 genes in 10 operons
Method: comparative genomics reconstruction; positions are relative to the first gene's start codon

Regulated operons:
- nrdD-nrdG. Sites: TTGGATATTTTATCCAA at -99 (score 5.8); TTGGACAAAATATCCAA at -28 (score 5.6). Genes: nrdD (PH0021): Ribonucleotide reductase of class III (anaerobic), large subunit (EC 1.17.4.2); nrdG (PH0020): Ribonucleotide reductase of class III (anaerobic), activating protein (EC 1.97.1.4).
- PH0375-cobZ-PH0373.1n-cobS-cobY. Site: ATGGATAAAAACTCCAT at -41 (score 5.1). Genes: PH0375: conserved hypothetical protein [Pyrococcus horikoshii]; COG2102: Predicted ATPases of PP-loop superfamily; IPR002761: Domain of unknown function DUF71; cobZ (PH0374): Predicted alpha-ribazole-5'-phosphate phosphatase CobZ (EC 3.1.3.73); PH0373.1n: hypothetical protein; cobS (PH0373): Cobalamin-5-phosphate synthase; cobY (PH0372): Adenosylcobinamide-phosphate guanylyltransferase CobY (EC 2.7.7.62).
- cbiB-cobD. Site: ATGGAGTTTTTATCCAT at -23 (score 5.1). Genes: cbiB (PH0376): Adenosylcobinamide-phosphate synthase; cobD (PH0377): L-threonine 3-O-phosphate decarboxylase (EC 4.1.1.81).
- meaB-mceE. Site: TTGGATAATTTCTCCAG at -26 (score 5.5). Genes: meaB (PH0274): GTP-dependent assembly of methylmalonyl-CoA mutase; mceE (PH0272): Methylmalonyl-CoA epimerase (EC 5.1.99.1).
- cobT. Site: TTGGACAAAATTTCCAT at -19 (score 5). Genes: cobT (PH0034): Nicotinate-nucleotide--dimethylbenzimidazole phosphoribosyltransferase (EC 2.4.2.21).
- btuC-btuD. Site: GTGGCATATTTATCCAA at -20 (score 4.4). Genes: btuC (PH0790): Vitamin B12 ABC transporter, permease component BtuC; btuD (PH0791): Vitamin B12 ABC transporter, ATPase component BtuD.
- btuF. Sites: TTGGACTTTTTATCCAT at -74 (score 5.3); TTGGACGAATAATCCAA at -29 (score 5.1). Genes: btuF (PH1659): Vitamin B12 ABC transporter, B12-binding component BtuF.
- mutB_N. Site: TTGAACAAAATGTCCAA at -77 (score 4.9). Genes: mutB_N (PH1306): Methylmalonyl-CoA mutase (EC 5.4.99.2), alpha subunit, N-terminal.
- mutB_C. Site: CGGGATAAAATATCCAT at -61 (score 4.9). Genes: mutB_C (PH0275): B12 binding domain of Methylmalonyl-CoA mutase (EC 5.4.99.2).
- sucD. Site: TTGGATATTTAGTCCAA at -63 (score 5.5). Genes: sucD (PH1928): Archaeal succinyl-CoA ligase [ADP-forming] alpha chain (EC 6.2.1.5).
